6-Hydroxydaidzein (cpd10013) in ModelSEED biochemistry

formula C15H9O5, charge -1, mass 269.0; SMILES O=c1c(-c2ccc(O)cc2)coc2cc([O-])c(O)cc12; InChIKey GYLUFQJZYAJQDI-UHFFFAOYSA-M

Synonyms: 4',6,7-Trihydroxyisoflavone; 6,7,4'-trihydroxyisoflavone

KEGG C14314; MetaCyc CPD-6998

Formed in:
- 2,6,7,4'-Tetrahydroxyisoflavanone => H2O + H+ + 6-Hydroxydaidzein (rxn07530, EC 4.2.1.-)
- Glycitein => 6-Hydroxydaidzein (rxn07531)
Consumed in:
- 6-Hydroxydaidzein => 2,6,7,4'-Tetrahydroxyisoflavanone (rxn39852)